Pathway: L-tryptophan biosynthesis
Organism: Parasynechococcus marenigrum (strain WH8102)

Class: Amino-acid biosynthesis

Sub-pathway: L-tryptophan from chorismate
Step 2 of 5: Anthranilate phosphoribosyltransferase, gene trpD (SYNW1025), UniProt Q7TTV4, EC 2.4.2.18
  N-(5-phospho-beta-D-ribosyl)anthranilate + diphosphate = 5-phospho-alpha-D-ribose 1-diphosphate + anthranilate [RHEA:11768]
  Cofactors: Mg(2+)
  Function: Catalyzes the transfer of the phosphoribosyl group of 5-phosphorylribose-1-pyrophosphate (PRPP) to anthranilate to yield N-(5'-phosphoribosyl)-anthranilate (PRA).
  Evidence for the pathway: by sequence model
Step 4 of 5: Indole-3-glycerol phosphate synthase, gene trpC (SYNW1629), UniProt Q7TTU3, EC 4.1.1.48
  1-(2-carboxyphenylamino)-1-deoxy-D-ribulose 5-phosphate + H(+) = (1S,2R)-1-C-(indol-3-yl)glycerol 3-phosphate + CO2 + H2O [RHEA:23476]
  Evidence for the pathway: by sequence model
Step 5 of 5: Tryptophan synthase alpha chain, gene trpA (SYNW1519), UniProt Q7TTU8, EC 4.2.1.20
  (1S,2R)-1-C-(indol-3-yl)glycerol 3-phosphate + L-serine = D-glyceraldehyde 3-phosphate + L-tryptophan + H2O [RHEA:10532]
  Evidence for the pathway: by sequence model
Step 5 of 5: Tryptophan synthase beta chain, gene trpB (SYNW2280), UniProt Q7TTS6, EC 4.2.1.20
  (1S,2R)-1-C-(indol-3-yl)glycerol 3-phosphate + L-serine = D-glyceraldehyde 3-phosphate + L-tryptophan + H2O [RHEA:10532]
  Cofactors: pyridoxal 5'-phosphate
  Function: The beta subunit is responsible for the synthesis of L-tryptophan from indole and L-serine.
  Evidence for the pathway: by sequence model
